Network: Integrin alphaVbeta3 signaling
KEGG network element N01983, Homo sapiens
Type: Reference

Definition:
(VTN,OPN,VWF,FN1,DMP1,FG,THBS,TN,LAP) -> ITGAV+ITGB3 -> (Adaptor,FAK,Src)

Steps:
1) (VTN,OPN,VWF,FN1,DMP1,FG,THBS,TN,LAP) ((VTN, SPP1, VWF, FN1, DMP1, (FGA, FGB, FGG), (THBS1, THBS2, THBS3, THBS4, COMP), (TNC, TNN, TNR, TNXB), TGFB1)) activates ITGAV+ITGB3 (ITGA5+ITGB3).
2) ITGAV+ITGB3 activates (Adaptor,FAK,Src) ((((FLNA, FLNB), (TLN1, TLN2), (ACTN4, ACTN1), PXN, VCL, (FERMT1, FERMT2, FERMT3), (PARVA, PARVB, PARVG), (LIMS1, LIMS2)), PTK2, SRC)).

Genes:
- VTN; vitronectin (GeneID 7448)
- SPP1; secreted phosphoprotein 1 (GeneID 6696)
- VWF; von Willebrand factor (GeneID 7450)
- FN1; fibronectin 1 (GeneID 2335)
- DMP1; dentin matrix acidic phosphoprotein 1 (GeneID 1758)
- FGA; fibrinogen alpha chain (GeneID 2243)
- FGB; fibrinogen beta chain (GeneID 2244)
- FGG; fibrinogen gamma chain (GeneID 2266)
- THBS1; thrombospondin 1 (GeneID 7057)
- THBS2; thrombospondin 2 (GeneID 7058)
- THBS3; thrombospondin 3 (GeneID 7059)
- THBS4; thrombospondin 4 (GeneID 7060)
- COMP; cartilage oligomeric matrix protein (GeneID 1311)
- TNC; tenascin C (GeneID 3371)
- TNN; tenascin N (GeneID 63923)
- TNR; tenascin R (GeneID 7143)
- TNXB; tenascin XB (GeneID 7148)
- TGFB1; transforming growth factor beta 1 (GeneID 7040)
- ITGA5; integrin subunit alpha 5 (GeneID 3678)
- ITGB3; integrin subunit beta 3 (GeneID 3690)
- FLNA; filamin A (GeneID 2316)
- FLNB; filamin B (GeneID 2317)
- TLN1; talin 1 (GeneID 7094)
- TLN2; talin 2 (GeneID 83660)
- ACTN4; actinin alpha 4 (GeneID 81)
- ACTN1; actinin alpha 1 (GeneID 87)
- PXN; paxillin (GeneID 5829)
- VCL; vinculin (GeneID 7414)
- FERMT1; FERM domain containing kindlin 1 (GeneID 55612)
- FERMT2; FERM domain containing kindlin 2 (GeneID 10979)
- FERMT3; FERM domain containing kindlin 3 (GeneID 83706)
- PARVA; parvin alpha (GeneID 55742)
- PARVB; parvin beta (GeneID 29780)
- PARVG; parvin gamma (GeneID 64098)
- LIMS1; LIM zinc finger domain containing 1 (GeneID 3987)
- LIMS2; LIM zinc finger domain containing 2 (GeneID 55679)
- PTK2; protein tyrosine kinase 2 (GeneID 5747)
- SRC; SRC proto-oncogene, non-receptor tyrosine kinase (GeneID 6714)

Network maps:
- Integrin signaling (nt06548)

Pathways:
- Integrin signaling (hsa04518)

References:
- Goodman SL and Picard M. Integrins as therapeutic targets. Trends Pharmacol Sci 33:405-12 (2012) doi:10.1016/j.tips.2012.04.002
- Takada Y et al. The integrins. Genome Biol 8:215 (2007) doi:10.1186/gb-2007-8-5-215
- Pang X et al. Targeting integrin pathways: mechanisms and advances in therapy. Signal Transduct Target Ther 8:1 (2023) doi:10.1038/s41392-022-01259-6
